adhesin/invasin
KEGG ortholog K13735
Symbol: yeeJ

Pathways
  Bacterial invasion of epithelial cells (map05100)
  Yersinia infection (map05135)

Genes in model organisms
  Escherichia coli K-12 MG1655: yeeJ

References
  Roux A et al. Combined inactivation and expression strategy to study gene function under physiological conditions: application to identification of new Escherichia coli adhesins. J Bacteriol 187:1001-13 (2005) PMID:15659678
